Candidate Drosophila melanogaster genes, from OCR of the figure and alias matching: fog, Rho1, RhoGDI, RhoGAP18B, RhoGAPp190, RhoGAP100F, RhoGEF2, RN-tre, sqh, Rok, Mbs

Caption: Model of Rho1 activation. Various signals including ligand–GPCR interactions, integrin, and adherens junction signaling converge on Rho1 signaling (; ; ; ). RN-tre is a known Rab GTPase-activating protein (GAP) that was shown herein to regulate Rho1 signaling by regulating the amount of active Rho1 in Drosophila S2 cells. Inactive GDP-bound Rho1 is activated by a multitude of guanine nucleotide exchange factors (GEFs), including RhoGEF2, Dp114RhoGEF, and Pebble (), that exchange GDP for GTP. Rho1-GTP can activate Rho kinase (Rok), which phosphorylates regulatory light chain (RLC, encoded by the Drosophila gene spaghetti squash or sqh) of nonmuscle myosin II (NMII). Myosin light chain kinase (MLCK) and citron kinase are additional minor contributors to NMII activation. When the RLC is phosphorylated on an inactive autoinhibited NMII hexamer, NMII becomes uninhibited and takes a conformation more favorable to binding actin and making higher-order oligomers. More active NMII contributes to increased actomyosin contractility. The myosin phosphatase-targeting subunit MYPT-75D targets Flapwing (Flw; PP1β9C) to NMII where Flw dephosphorylates the RLC, and it is postulated that PP1c has dephosphorylation activity for RLC as well, it being trafficked by the myosin phosphatase-targeting subunit myosin-binding subunit (MBS) (). Various Rho GAPs (including RhoGAP18B, RhoGAPp190, RhoGAP100F, Conundrum, and Crossveinless c) inactivate Rho1 by facilitating the dephosphorylation of GTP bound to Rho1 (; ; ; ; ). Rho guanine nucleotide dissociation inhibitor (GDI) dampens Rho1 signaling by sequestering both active and inactive Rho1 (; ).
Paper: The Drosophila melanogaster Rab GAP RN-tre cross-talks with the Rho1 signaling pathway to regulate nonmuscle myosin II localization and function. Amy Platenkamp, et al. Mol Biol Cell. 2020 Oct 1;31(21):2379-2397. PMC7851959, F9
Pathway figure: Rho1 activation
